Organism: Homo sapiens
Source: OmniPath curated transcription factor targets

Targets, with the resources that list them (451):
- ABCB10: DoRothEA, ENCODE-proximal, PAZAR
- ABL1: DoRothEA, ENCODE-proximal, PAZAR; PMID 19887448
- ACADL: ENCODE-proximal
- ACIN1: DoRothEA, ENCODE-proximal, JASPAR, PAZAR
- ACVR1: DoRothEA, ENCODE-proximal, HOCOMOCO, JASPAR, PAZAR; PMID 19887448
- ADAMTS10: DoRothEA, PAZAR; PMID 19887448
- ADGRD1 (adhesion G protein-coupled receptor D1): DoRothEA, PAZAR, ReMap; PMID 19887448
- ADGRG1: DoRothEA, ENCODE-proximal, PAZAR, ReMap; PMID 19887448
- ADGRV1: ENCODE-proximal
- AHDC1: DoRothEA, ENCODE-proximal, HOCOMOCO, JASPAR, PAZAR, ReMap; PMID 19887448
- AIF1L: DoRothEA, ENCODE-proximal, ReMap
- ALDOA: DoRothEA, ENCODE-proximal, PAZAR
- ANAPC2: DoRothEA, ENCODE-proximal, PAZAR
- ANK1: DoRothEA, PAZAR, ReMap; PMID 19887448
- ANKRD13B: DoRothEA, ENCODE-proximal, PAZAR
- ANKRD30BL: DoRothEA, ENCODE-proximal, PAZAR; PMID 19887448
- ANO7: DoRothEA, PAZAR, ReMap; PMID 19887448
- AP1S3: DoRothEA, ENCODE-proximal, PAZAR
- APBB2: DoRothEA, ENCODE-proximal, PAZAR
- APC (APC regulator of Wnt signaling pathway): DoRothEA, ENCODE-proximal, PAZAR
- APC2: ENCODE-proximal
- APOBEC3D: DoRothEA, ENCODE-proximal, PAZAR; PMID 19887448
- ARID1B: DoRothEA, ENCODE-proximal, JASPAR, PAZAR, ReMap
- ARL3: ENCODE-proximal
- ARL5A: DoRothEA, ENCODE-proximal, PAZAR
- ARL6IP6: DoRothEA, ENCODE-proximal, PAZAR
- ARMH3: DoRothEA, ENCODE-proximal, PAZAR
- ARPC5L: DoRothEA, ENCODE-proximal, PAZAR
- ARSB: DoRothEA, ENCODE-proximal, PAZAR
- ARVCF: DoRothEA, ENCODE-proximal, ReMap
- ASL (argininosuccinate lyase): DoRothEA, PAZAR; PMID 19887448
- ATM (ATM serine/threonine kinase): ENCODE-proximal
- ATP4A: DoRothEA, PAZAR; PMID 19887448
- ATP6V1G2: ENCODE-proximal
- BAG3: DoRothEA, ENCODE-proximal, HOCOMOCO, PAZAR
- BBS4: ENCODE-proximal
- BCR: DoRothEA, ENCODE-proximal, PAZAR, ReMap; PMID 19887448
- BDH1: DoRothEA, PAZAR; PMID 19887448
- BMPR1A: DoRothEA, ENCODE-proximal, PAZAR
- BPTF: DoRothEA, ENCODE-proximal, PAZAR
- BRD2: ARACNe-GTEx, DoRothEA, ENCODE-proximal, PAZAR
- BRD3OS (BRD3 opposite strand): ENCODE-proximal
- C19orf53: DoRothEA, ENCODE-proximal, PAZAR
- C1orf35: ENCODE-proximal
- C3 (complement C3): DoRothEA, ENCODE-distal, PAZAR
- CA5A: DoRothEA, ENCODE-distal, PAZAR
- CABLES2: DoRothEA, PAZAR; PMID 19887448
- CAMKK1: ENCODE-proximal
- CARTPT: DoRothEA, PAZAR; PMID 19887448
- CASC2: DoRothEA, ENCODE-proximal, PAZAR
- CBFA2T3: DoRothEA, PAZAR, ReMap; PMID 19887448
- CCDC116: ENCODE-proximal
- CCND2: DoRothEA, ENCODE-proximal, PAZAR
- CD7: DoRothEA, PAZAR; PMID 19887448
- CDC50A: DoRothEA, ENCODE-proximal, PAZAR
- CDHR3: DoRothEA, PAZAR; PMID 19887448
- CDK13: DoRothEA, ENCODE-proximal, PAZAR
- CDKN1A: DoRothEA, ENCODE-proximal, PAZAR
- CDO1: DoRothEA, ENCODE-proximal, PAZAR
- CEACAM1: ENCODE-distal
- CENPN (centromere protein N): DoRothEA, ENCODE-proximal, PAZAR
- CFAP77: DoRothEA, PAZAR; PMID 19887448
- CHD9: DoRothEA, PAZAR; PMID 19887448
- CLTCL1: DoRothEA, PAZAR, ReMap; PMID 19887448
- CMC2 (C-X9-C motif containing 2): ENCODE-proximal
- CNNM1: ENCODE-proximal
- COL13A1: DoRothEA, ENCODE-proximal, JASPAR, PAZAR, ReMap
- COMT (catechol-O-methyltransferase): DoRothEA, ENCODE-proximal, PAZAR
- COTL1: DoRothEA, ENCODE-proximal, PAZAR; PMID 19887448
- CREB3L3: DoRothEA, ENCODE-proximal, PAZAR; PMID 19887448
- CRKL: DoRothEA, ENCODE-proximal, PAZAR
- CROCCP2: DoRothEA, ENCODE-proximal, PAZAR
- CRTC3: DoRothEA, PAZAR; PMID 19887448
- CSAD: DoRothEA, ENCODE-proximal, PAZAR
- CSNK1D: DoRothEA, PAZAR, ReMap; PMID 19887448
- CSNK1E: DoRothEA, ENCODE-proximal, PAZAR
- CST6: DoRothEA, ENCODE-proximal, PAZAR; PMID 19887448
- CTDNEP1: ENCODE-proximal
- CWH43: DoRothEA, PAZAR; PMID 19887448
- DARS1: DoRothEA, ENCODE-proximal, PAZAR
- DBP: DoRothEA, ENCODE-proximal, PAZAR; PMID 19887448
- DDI2: DoRothEA, ENCODE-proximal, PAZAR
- DDIT4: DoRothEA, PAZAR; PMID 19887448
- DDRGK1: DoRothEA, PAZAR; PMID 19887448
- DDX39B (DExD-box helicase 39B): DoRothEA, ENCODE-proximal, PAZAR
- DENND4A: ARACNe-GTEx, DoRothEA, ENCODE-proximal, PAZAR
- DGCR8: DoRothEA, ENCODE-proximal, PAZAR, ReMap
- DIRAS2: ENCODE-proximal
- DLG2: DoRothEA, PAZAR; PMID 19887448
- DLK1: DoRothEA, ENCODE-distal, PAZAR
- DNAJB6: DoRothEA, PAZAR, ReMap; PMID 19887448
- DNAJC22: DoRothEA, ENCODE-proximal, PAZAR
- DNPH1: DoRothEA, ENCODE-proximal, PAZAR
- DPAGT1: DoRothEA, ENCODE-proximal, PAZAR
- DPEP1: DoRothEA, ENCODE-distal, PAZAR
- DRC8: DoRothEA, ENCODE-proximal, PAZAR
- DSTYK: DoRothEA, ENCODE-proximal, PAZAR
- DUSP6: ENCODE-proximal
- EBI3: DoRothEA, ENCODE-distal, PAZAR
- ECD: ENCODE-proximal
- ECE1: DoRothEA, ENCODE-distal, ReMap
- EDRF1: ENCODE-proximal
- EGR1: DoRothEA, ENCODE-proximal, PAZAR
- EHD2: DoRothEA, ENCODE-proximal, PAZAR; PMID 19887448
- EIF3G: ARACNe-GTEx, DoRothEA, ENCODE-proximal, PAZAR
- ELP5 (elongator acetyltransferase complex subunit 5): ARACNe-GTEx, DoRothEA, ENCODE-proximal, PAZAR
- EMX2: ENCODE-proximal
- ENG: DoRothEA, PAZAR; PMID 19887448
- EPCIP-AS1: ENCODE-proximal
- ERBIN: DoRothEA, ENCODE-proximal, PAZAR
- EREG: DoRothEA, ENCODE-proximal, PAZAR; PMID 19887448
- ETFB: DoRothEA, ENCODE-distal, PAZAR
- ETS2: DoRothEA, ENCODE-proximal, PAZAR
- ETV3: DoRothEA, ENCODE-proximal, PAZAR
- EXOC8: ENCODE-proximal
- FAM13A: DoRothEA, ENCODE-proximal, HOCOMOCO, JASPAR, PAZAR; PMID 19887448
- FAM149B1: DoRothEA, ENCODE-proximal, JASPAR, PAZAR
- FAM174C: DoRothEA, ENCODE-proximal, PAZAR
- FAM78A: DoRothEA, ENCODE-proximal, PAZAR, ReMap; PMID 19887448
- FARP2: DoRothEA, PAZAR; PMID 19887448
- FBRSL1: DoRothEA, PAZAR, ReMap; PMID 19887448
- FBXL18: DoRothEA, PAZAR; PMID 19887448
- FBXO28: DoRothEA, ENCODE-proximal, PAZAR
- FBXW11: DoRothEA, ENCODE-proximal, PAZAR
- FGGY: DoRothEA, ENCODE-proximal, HOCOMOCO, JASPAR, PAZAR
- FIBCD1: DoRothEA, ENCODE-proximal, PAZAR, ReMap; PMID 19887448
- FOSL2: DoRothEA, ENCODE-proximal, PAZAR
- FRAT1: DoRothEA, ENCODE-proximal, PAZAR
- FRG2C: DoRothEA, ENCODE-proximal, PAZAR
- FRY: DoRothEA, PAZAR; PMID 19887448
- FSCN1: DoRothEA, ENCODE-proximal, PAZAR; PMID 19887448
- FUT3 (fucosyltransferase 3 (Lewis blood group)): ENCODE-distal
- FUT6: ENCODE-distal
- GABARAP (GABA type A receptor-associated protein): DoRothEA, PAZAR; PMID 19887448
- GAD1 (glutamate decarboxylase 1): CollecTRI, DoRothEA, ExTRI, PAZAR; PMID 20869372, 19887448
- GALC: DoRothEA, PAZAR; PMID 19887448
- GAMT: ENCODE-proximal
- GART: ENCODE-proximal
- GGPS1: ENCODE-proximal
- GGTLC2: DoRothEA, ENCODE-distal, PAZAR
- GIT1: ENCODE-proximal
- GLIPR1L2: ENCODE-proximal
- GLS2: ENCODE-proximal
- GNAQ: DoRothEA, PAZAR; PMID 19887448
- GNAZ: DoRothEA, ENCODE-proximal, PAZAR, ReMap; PMID 19887448
- GNB1L (G protein subunit beta 1 like): DoRothEA, ENCODE-proximal, PAZAR
- GP1BB: ENCODE-proximal
- GPIHBP1: DoRothEA, ENCODE-proximal, PAZAR
- GPR162: ENCODE-proximal
- GPX1: ENCODE-proximal
- H3-3B (H3.3 histone B): DoRothEA, ENCODE-proximal, PAZAR
- HAS1: DoRothEA, PAZAR; PMID 19887448
- HDDC2: DoRothEA, ENCODE-proximal, HOCOMOCO, JASPAR, PAZAR; PMID 19887448
- HDGF (heparin binding growth factor): ENCODE-proximal
- HES7: ENCODE-proximal
- HEXIM1: DoRothEA, ENCODE-proximal, PAZAR; PMID 19887448
- HFM1: DoRothEA, PAZAR; PMID 19887448
- HIGD2A: DoRothEA, ENCODE-proximal, PAZAR
- HIGD2B: DoRothEA, ENCODE-proximal, PAZAR
- HIVEP2: DoRothEA, ENCODE-proximal, HOCOMOCO, JASPAR, PAZAR
- HK1: DoRothEA, ENCODE-proximal, HOCOMOCO, PAZAR, ReMap
- HMGA2: ENCODE-proximal
- HNRNPLL: DoRothEA, ENCODE-proximal, PAZAR
- HOMER1: DoRothEA, ENCODE-proximal, PAZAR; PMID 19887448
- HS2ST1: DoRothEA, ENCODE-proximal, PAZAR; PMID 19887448
- HYAL1 (hyaluronidase 1): ENCODE-distal
- ICAM5: DoRothEA, PAZAR; PMID 19887448
- IGF2BP3: DoRothEA, ENCODE-proximal, JASPAR, PAZAR
- IGLC3: DoRothEA, PAZAR; PMID 19887448
- IGLL5: ENCODE-proximal
- IMP3: DoRothEA, ENCODE-proximal, PAZAR
- INF2: DoRothEA, PAZAR; PMID 19887448
- INTS3: DoRothEA, ENCODE-proximal, PAZAR
- IQSEC2: DoRothEA, ENCODE-proximal, PAZAR, ReMap
- IREB2: DoRothEA, ENCODE-proximal, PAZAR
- ITGB1BP1: DoRothEA, ENCODE-distal, PAZAR
- ITPRID2: DoRothEA, ENCODE-proximal, HOCOMOCO, JASPAR, PAZAR; PMID 19887448
- KCNC3: DoRothEA, PAZAR; PMID 19887448
- KCTD3 (potassium channel tetramerization domain containing 3): DoRothEA, ENCODE-proximal, PAZAR
- KHSRP: ENCODE-proximal
- KLF9: DoRothEA, ENCODE-proximal, PAZAR
- KLK1: DoRothEA, PAZAR; PMID 19887448
- KMT2B (lysine methyltransferase 2B): ENCODE-proximal
- KMT2D: ENCODE-proximal
- KSR1 (kinase suppressor of ras 1): DoRothEA, PAZAR, ReMap; PMID 19887448
- LAMA5: DoRothEA, PAZAR, ReMap; PMID 19887448
- LAMC3: DoRothEA, ENCODE-proximal, PAZAR, ReMap; PMID 19887448
- LARP1B: DoRothEA, ENCODE-proximal, PAZAR; PMID 19887448
- LEMD3: DoRothEA, ENCODE-proximal, PAZAR
- LHX2: DoRothEA, ENCODE-proximal, HOCOMOCO, JASPAR, PAZAR
- LINGO1: DoRothEA, ENCODE-proximal, PAZAR, ReMap
- LONRF2: DoRothEA, PAZAR; PMID 19887448
- LPCAT1 (lysophosphatidylcholine acyltransferase 1): DoRothEA, PAZAR, ReMap; PMID 19887448
- LRG1 (leucine rich alpha-2-glycoprotein 1): ENCODE-distal
- LRRC1: ENCODE-proximal
- LRRC71 (leucine rich repeat containing 71): DoRothEA, ENCODE-proximal, PAZAR
- LRRC8B: DoRothEA, ENCODE-proximal, JASPAR, PAZAR
- LTA4H: DoRothEA, ENCODE-proximal, PAZAR
- LTBP4: DoRothEA, ENCODE-proximal, PAZAR, ReMap
- LZTR1: DoRothEA, ENCODE-proximal, PAZAR
- MACROH2A2: ENCODE-proximal
- MAML3: DoRothEA, ENCODE-proximal, PAZAR
- MAN1A1: DoRothEA, PAZAR; PMID 19887448
- MAN1A2: DoRothEA, ENCODE-proximal, HOCOMOCO, JASPAR, PAZAR; PMID 19887448
- MAP2K2 (mitogen-activated protein kinase kinase 2): DoRothEA, PAZAR, ReMap; PMID 19887448
- MAP3K8: DoRothEA, ENCODE-proximal, PAZAR
- MARK1: DoRothEA, ENCODE-proximal, JASPAR, PAZAR
- MAST4: ENCODE-proximal
- MATR3: ENCODE-proximal
- MBD1: ENCODE-proximal
- MCTP1: DoRothEA, ENCODE-proximal, JASPAR, PAZAR
- MDGA1: DoRothEA, ENCODE-proximal, HOCOMOCO, PAZAR, ReMap
- MDS2: DoRothEA, ENCODE-proximal, PAZAR
- MED10 (mediator complex subunit 10): DoRothEA, PAZAR; PMID 19887448
- MED15: DoRothEA, ENCODE-proximal, PAZAR, ReMap
- MEF2C: DoRothEA, ENCODE-proximal, HOCOMOCO, JASPAR, PAZAR
- MEX3B: ENCODE-proximal
- MFSD11: DoRothEA, ENCODE-proximal, PAZAR
- MISP: DoRothEA, PAZAR; PMID 19887448
- MKNK2: DoRothEA, ENCODE-proximal, PAZAR, ReMap; PMID 19887448
- MPHOSPH6: DoRothEA, ENCODE-proximal, HOCOMOCO, JASPAR, PAZAR
- MRC2: DoRothEA, ENCODE-proximal, PAZAR
- MRGPRF: ENCODE-distal
- MRPL40: ENCODE-proximal
- MRPL55: DoRothEA, ENCODE-proximal, PAZAR; PMID 19887448
- MSRB3: DoRothEA, ENCODE-proximal, JASPAR, PAZAR
- MST1: ENCODE-distal
- MUC20: DoRothEA, ENCODE-proximal, PAZAR; PMID 19887448
- MYC (MYC proto-oncogene, bHLH transcription factor): DoRothEA, PAZAR; PMID 19887448
- MYO1D: DoRothEA, PAZAR; PMID 19887448
- MYT1L: DoRothEA, PAZAR, ReMap; PMID 19887448
- NBPF1: DoRothEA, ENCODE-proximal, PAZAR
- NCOA7: DoRothEA, ENCODE-proximal, PAZAR; PMID 19887448
- NDUFAF4 (NADH:ubiquinone oxidoreductase complex assembly factor 4): DoRothEA, ENCODE-proximal, PAZAR
- NDUFS7: DoRothEA, PAZAR; PMID 19887448
- NEIL1: DoRothEA, ENCODE-proximal, PAZAR
- NFKBIB: ENCODE-proximal
- NFKBIL1: DoRothEA, ENCODE-proximal, PAZAR
- NID1: ENCODE-proximal
- NLE1: ENCODE-proximal
- NOP16: ENCODE-proximal
- NOTCH1: DoRothEA, PAZAR, ReMap; PMID 19887448
- NPAT: DoRothEA, ENCODE-proximal, PAZAR
- NPTN: DoRothEA, ENCODE-proximal, PAZAR
- NQO2: DoRothEA, PAZAR; PMID 19887448
- NR2F1 (nuclear receptor subfamily 2 group F member 1): ENCODE-proximal
- NR2F2: DoRothEA, ENCODE-proximal, HOCOMOCO, JASPAR, PAZAR
- NRM: ENCODE-proximal
- NUF2: DoRothEA, ENCODE-proximal, PAZAR
- NUP214: DoRothEA, ENCODE-proximal, PAZAR
- NYAP1 (neuronal tyrosine phosphorylated phosphoinositide-3-kinase adaptor 1): DoRothEA, ENCODE-proximal, PAZAR
- ONECUT3: DoRothEA, ENCODE-proximal, PAZAR; PMID 19887448
- P2RX6: DoRothEA, ENCODE-proximal, PAZAR
- P4HB: DoRothEA, ENCODE-proximal, PAZAR
- PAGR1: DoRothEA, ENCODE-proximal, PAZAR
- PALS2: DoRothEA, ENCODE-proximal, HOCOMOCO, JASPAR, PAZAR
- PAQR7 (progestin and adipoQ receptor family member 7): ENCODE-proximal
- PARN: DoRothEA, PAZAR; PMID 19887448
- PARP8: ENCODE-proximal
- PAXBP1: DoRothEA, ENCODE-proximal, PAZAR
- PAXX: ENCODE-proximal
- PCBP3: DoRothEA, PAZAR, ReMap; PMID 19887448
- PCSK5: ENCODE-proximal
- PCSK9: DoRothEA, ENCODE-proximal, PAZAR; PMID 19887448
- PDE3A: DoRothEA, PAZAR; PMID 19887448
- PDE4DIP: DoRothEA, ENCODE-proximal, PAZAR
- PDXK: DoRothEA, ENCODE-proximal, PAZAR, ReMap; PMID 19887448
- PEAR1: DoRothEA, PAZAR; PMID 19887448
- PHF23: ENCODE-proximal
- PI4KA: DoRothEA, ENCODE-proximal, PAZAR, ReMap
- PID1: DoRothEA, PAZAR; PMID 19887448
- PIP5K1C: DoRothEA, ENCODE-proximal, PAZAR, ReMap; PMID 19887448
- PLAUR: DoRothEA, ENCODE-proximal, PAZAR
- PLPP3: ENCODE-proximal
- PLXDC2: ENCODE-proximal
- PMF1: DoRothEA, ENCODE-proximal, PAZAR; PMID 19887448
- PNPLA7: DoRothEA, PAZAR, ReMap; PMID 19887448
- POGK: ARACNe-GTEx, DoRothEA, ENCODE-proximal, PAZAR
- POLR2A: ENCODE-proximal
- POLR2J3: ENCODE-distal
- POMT1: DoRothEA, PAZAR; PMID 19887448
- PPARGC1B: DoRothEA, ENCODE-proximal, PAZAR, ReMap
- PPDPFL: DoRothEA, PAZAR; PMID 19887448
- PPIC (peptidylprolyl isomerase C): ENCODE-proximal
- PPIL2: DoRothEA, ENCODE-proximal, PAZAR, ReMap
- PPM1D: DoRothEA, ENCODE-proximal, PAZAR
- PPM1F (protein phosphatase, Mg2+/Mn2+ dependent 1F): DoRothEA, ENCODE-proximal, PAZAR, ReMap
- PPP1R11 (protein phosphatase 1 regulatory inhibitor subunit 11): DoRothEA, ENCODE-proximal, PAZAR
- PPP1R14C: DoRothEA, ENCODE-proximal, PAZAR; PMID 19887448
- PPP1R18: DoRothEA, ENCODE-proximal, PAZAR; PMID 19887448
- PRAME: DoRothEA, ENCODE-proximal, PAZAR; PMID 19887448
- PRDM16: DoRothEA, PAZAR, ReMap; PMID 19887448
- PRKAB2: DoRothEA, ENCODE-proximal, PAZAR
- PROSER2: DoRothEA, PAZAR; PMID 19887448
- PROX1: ENCODE-proximal
- PRR5: DoRothEA, PAZAR, ReMap; PMID 19887448
- PRR7: DoRothEA, ENCODE-proximal, PAZAR
- PRRT2: ENCODE-proximal
- PRSS38 (serine protease 38): DoRothEA, PAZAR; PMID 19887448
- PRUNE2: DoRothEA, PAZAR; PMID 19887448
- PSMB5: DoRothEA, ENCODE-proximal, PAZAR
- PSMC3: DoRothEA, PAZAR; PMID 19887448
- PTPN4: DoRothEA, ENCODE-proximal, JASPAR, PAZAR; PMID 19887448
- QRFP: DoRothEA, ENCODE-proximal, ReMap
- R3HDM4: DoRothEA, PAZAR; PMID 19887448
- RAB11FIP2: ENCODE-proximal
- RAB36 (RAB36, member RAS oncogene family): DoRothEA, ENCODE-proximal, PAZAR; PMID 19887448
- RALA: DoRothEA, ENCODE-proximal, HOCOMOCO, JASPAR, PAZAR; PMID 19887448
- RANBP1: DoRothEA, ENCODE-proximal, PAZAR
- RAP1A: DoRothEA, ENCODE-proximal, HOCOMOCO, PAZAR
- RARS1: DoRothEA, ENCODE-proximal, PAZAR
- RAVER1: ENCODE-proximal
- RBM45 (RNA binding motif protein 45): DoRothEA, ENCODE-proximal, PAZAR
- RC3H2: DoRothEA, ENCODE-proximal, PAZAR
- RGR: DoRothEA, PAZAR; PMID 19887448
- RGS10: DoRothEA, ENCODE-proximal, PAZAR; PMID 19887448
- RGS14: DoRothEA, ENCODE-proximal, PAZAR; PMID 19887448
- RGS9: DoRothEA, ENCODE-proximal, PAZAR; PMID 19887448
- RHOC: DoRothEA, ENCODE-proximal, PAZAR; PMID 19887448
- RNF14: DoRothEA, ENCODE-proximal, PAZAR
- RNF8 (ring finger protein 8): DoRothEA, ENCODE-proximal, PAZAR
- RNPEP: DoRothEA, ENCODE-proximal, PAZAR
- ROCK1: DoRothEA, PAZAR; PMID 19887448
- RPL27: ENCODE-proximal
- RPL35: DoRothEA, ENCODE-proximal, PAZAR
- RPL38: ENCODE-proximal
- RSPH14: DoRothEA, ENCODE-proximal, PAZAR; PMID 19887448
- RTL10: DoRothEA, ENCODE-proximal, PAZAR
- RTN4: DoRothEA, ENCODE-proximal, PAZAR
- RTN4R: DoRothEA, ENCODE-proximal, PAZAR, ReMap
- RYR1: DoRothEA, PAZAR, ReMap; PMID 19887448
- SAXO5: DoRothEA, PAZAR; PMID 19887448
- SBNO2: DoRothEA, ENCODE-proximal, PAZAR, ReMap; PMID 19887448
- SCARF2: DoRothEA, ENCODE-proximal, PAZAR
- SDC2: DoRothEA, ENCODE-proximal, PAZAR
- SDF2L1: ENCODE-proximal
- SDHAF1: ENCODE-proximal
- SEPTIN5: DoRothEA, ENCODE-proximal, PAZAR
- SEPTIN7: DoRothEA, ENCODE-proximal, PAZAR
- SEPTIN9: DoRothEA, ENCODE-proximal, PAZAR, ReMap; PMID 19887448
- SETD1B: DoRothEA, ENCODE-proximal, HOCOMOCO, JASPAR, PAZAR; PMID 19887448
- SFXN2: DoRothEA, ENCODE-proximal, HOCOMOCO, JASPAR, PAZAR
- SHOX2: DoRothEA, ENCODE-proximal, HOCOMOCO, PAZAR; PMID 19887448
- SIRT2: ENCODE-proximal
- SIX1 (SIX homeobox 1): ENCODE-proximal
- SLC16A3: ENCODE-proximal
- SLC1A3: ENCODE-proximal
- SLC25A1: DoRothEA, ENCODE-proximal, PAZAR
- SLC25A41: DoRothEA, PAZAR; PMID 19887448
- SLC2A5 (solute carrier family 2 member 5): ENCODE-distal
- SLC39A13: ENCODE-proximal
- SLC7A9: DoRothEA, ENCODE-proximal, PAZAR
- SLC9A7: ENCODE-proximal
- SLCO5A1: DoRothEA, PAZAR; PMID 19887448
- SMAD3: DoRothEA, ENCODE-proximal, PAZAR, ReMap
- SMAD7: DoRothEA, ENCODE-proximal, PAZAR, ReMap
- SNAP29: DoRothEA, ENCODE-proximal, PAZAR
- SNCA: DoRothEA, ENCODE-proximal, PAZAR
- SNX14: ENCODE-proximal
- SON: DoRothEA, ENCODE-proximal, PAZAR
- SPATA16: DoRothEA, PAZAR; PMID 19887448
- SPATA20: ENCODE-proximal
- SPI1: DoRothEA, ENCODE-proximal, PAZAR; PMID 19887448
- SRGAP1 (SLIT-ROBO Rho GTPase activating protein 1): DoRothEA, ENCODE-proximal, HOCOMOCO, PAZAR
- SRSF2: ENCODE-proximal
- SRSF3 (serine and arginine rich splicing factor 3): ARACNe-GTEx, DoRothEA, ENCODE-proximal, PAZAR
- SSBP4: DoRothEA, PAZAR; PMID 19887448
- SSNA1: ENCODE-proximal
- STX16 (syntaxin 16): DoRothEA, ENCODE-proximal, PAZAR; PMID 19887448
- SYN3: DoRothEA, PAZAR; PMID 19887448
- SYNJ2: DoRothEA, ENCODE-proximal, HOCOMOCO, PAZAR, ReMap; PMID 19887448
- TAF13: DoRothEA, ENCODE-proximal, PAZAR
- TAF5L: DoRothEA, ENCODE-proximal, PAZAR
- TALDO1: DoRothEA, ENCODE-proximal, PAZAR; PMID 19887448
- TANGO2: DoRothEA, ENCODE-proximal, PAZAR, ReMap
- TBC1D9: ENCODE-proximal
- TBX1: DoRothEA, ENCODE-proximal, PAZAR, ReMap; PMID 19887448
- TCEAL1: DoRothEA, ENCODE-proximal, PAZAR
- TCHH: ENCODE-proximal
- TFAP2A: DoRothEA, ENCODE-proximal, HOCOMOCO, JASPAR, PAZAR
- TFB2M: DoRothEA, PAZAR; PMID 19887448
- TFDP1: DoRothEA, ENCODE-proximal, PAZAR
- TGFB1: DoRothEA, ENCODE-proximal, PAZAR; PMID 19887448
- TGFB2: ENCODE-proximal
- TGIF1: ARACNe-GTEx, DoRothEA, ENCODE-proximal, PAZAR; PMID 19887448
- TGS1: DoRothEA, PAZAR; PMID 19887448
- THAP7: ENCODE-proximal
- THG1L: ENCODE-proximal
- TIAL1: DoRothEA, ENCODE-proximal, PAZAR
- TIPRL: DoRothEA, ENCODE-proximal, PAZAR
- TJP2: DoRothEA, ENCODE-proximal, PAZAR
- TLR5: DoRothEA, ENCODE-proximal, HOCOMOCO, PAZAR
- TMBIM4: DoRothEA, ENCODE-proximal, PAZAR; PMID 19887448
- TMEM106A: DoRothEA, PAZAR; PMID 19887448
- TMEM120A: DoRothEA, PAZAR; PMID 19887448
- TMEM164: DoRothEA, ENCODE-proximal, HOCOMOCO, PAZAR; PMID 19887448
- TMEM18: DoRothEA, PAZAR; PMID 19887448
- TMEM242: DoRothEA, ENCODE-proximal, PAZAR
- TNFRSF1A (TNF receptor superfamily member 1A): DoRothEA, ENCODE-proximal, PAZAR
- TOP3B (DNA topoisomerase III beta): DoRothEA, ENCODE-proximal, PAZAR, ReMap; PMID 19887448
- TP53: ENCODE-proximal
- TPD52: DoRothEA, ENCODE-proximal, PAZAR
- TPD52L2: ARACNe-GTEx, DoRothEA, ENCODE-proximal, PAZAR
- TRAPPC9: DoRothEA, ENCODE-proximal, PAZAR, ReMap; PMID 19887448
- TRDMT1: DoRothEA, ENCODE-proximal, PAZAR
- TRIM11: ARACNe-GTEx, DoRothEA, ENCODE-proximal, PAZAR
- TRIM14: ENCODE-proximal
- TRIM41 (tripartite motif containing 41): DoRothEA, ENCODE-proximal, PAZAR
- TRIM52 (tripartite motif containing 52): DoRothEA, ENCODE-proximal, PAZAR
- TRIM67: DoRothEA, PAZAR; PMID 19887448
- TRIP13: DoRothEA, PAZAR; PMID 19887448
- TRMT2A: DoRothEA, ENCODE-proximal, PAZAR
- TSC22D4: DoRothEA, ENCODE-proximal, HOCOMOCO, JASPAR, PAZAR; PMID 19887448
- TUBA1C: DoRothEA, ENCODE-proximal, PAZAR; PMID 19887448
- UBE2L3: DoRothEA, PAZAR; PMID 19887448
- UBTF: DoRothEA, ENCODE-proximal, PAZAR
- UGT2B28: DoRothEA, PAZAR; PMID 19887448
- ULK3: ENCODE-proximal
- UNC13D: ENCODE-proximal
- UNC45B: DoRothEA, ENCODE-proximal, PAZAR; PMID 19887448
- UNKL: DoRothEA, ENCODE-proximal, PAZAR; PMID 19887448
- UPK1A: DoRothEA, PAZAR; PMID 19887448
- USP14: DoRothEA, PAZAR; PMID 19887448
- USP25: DoRothEA, ENCODE-proximal, PAZAR
- UTP3: DoRothEA, ENCODE-proximal, PAZAR
- VCAN: DoRothEA, ENCODE-proximal, HOCOMOCO, JASPAR, PAZAR
- VPS33A: DoRothEA, ENCODE-proximal, PAZAR
- VSTM2L: DoRothEA, ENCODE-proximal, HOCOMOCO, JASPAR, PAZAR
- WBP1L: DoRothEA, ENCODE-proximal, PAZAR
- WRAP53: DoRothEA, ENCODE-proximal, PAZAR
- XPR1: DoRothEA, ENCODE-proximal, PAZAR
- YDJC: ENCODE-proximal
- YJU2 (YJU2 splicing factor homolog): DoRothEA, ENCODE-proximal, PAZAR
- YPEL1: DoRothEA, ENCODE-proximal, PAZAR
- ZBTB35: ARACNe-GTEx, DoRothEA, PAZAR; PMID 19887448
- ZDHHC19: DoRothEA, PAZAR; PMID 19887448
- ZDHHC8: DoRothEA, ENCODE-proximal, PAZAR
- ZFAND3: DoRothEA, ENCODE-proximal, PAZAR
- ZFAND5: DoRothEA, ENCODE-proximal, PAZAR
- ZIC3: DoRothEA, PAZAR; PMID 19887448
- ZNF260: DoRothEA, ENCODE-proximal, PAZAR
- ZNF302: ENCODE-proximal
- ZNF34 (zinc finger protein 34): DoRothEA, ENCODE-proximal, PAZAR
- ZNF462: ENCODE-proximal
- ZNF467: DoRothEA, ENCODE-proximal, PAZAR
- ZNF593: DoRothEA, ENCODE-proximal, PAZAR
- ZNF646: ENCODE-proximal
- ZNF668: DoRothEA, ENCODE-proximal, PAZAR
- ZNF726: DoRothEA, PAZAR; PMID 19887448
- ZNF740: ENCODE-proximal
- ZXDA (zinc finger X-linked duplicated A): DoRothEA, PAZAR; PMID 19887448

Transcription factor: ZNF263 (zinc finger protein 263)
